Key players and stimuli in DRP1-mediated mitochondrial fission, both in physiologic and tumor conditions
Dynamin-Related Protein 1 at the Crossroads of Cancer. Ana Rita Lima, et al. Genes (Basel). 2018 Feb;9(2):115. PMC5852611, Figure 1

Key players and stimuli in DRP1-mediated mitochondrial fission, both in physiologic and tumor conditions. Green arrows represent stimulation or activation of pathway; red arrows represent repression or inactivation of pathway. SUMO1/Sentrin/SMT3 specific peptidase 3 and 5 (SENP3 and SENP5) and small ubiquitin-like modifier and small ubiquitin-like modifier 1 (SUMO and SUMO1). SENP are deSUMOylating enzymes. For a more in-depth review of the fission and fusion machinery please refer to Silva et al. [].

Possible Homo sapiens genes, matched automatically to the figure's text: SUMO1, SENP3, SENP5, SUMO3, CDK1, UCP2, INF2, MFF, GDAP1
